Androstenedione
Gallus gallus, Comparative Toxicogenomics Database, MeSH D000735

Interactions in context:
- Androstenedione binds to and results in increased activity of AR protein (PMID 33049310)
- Androstenedione binds to and results in increased activity of ESR1 protein (PMID 33049310)
